Target: TSPAN16
Organism: Homo sapiens
Identifier: Q9UKR8
Protein name: Tetraspanin-16

Regulation collected from pathway and interaction resources:
CTCF (Transcriptional repressor CTCF) induces transcription of TSPAN16 [DoRothEA-A, ORegAnno, PAZAR, DoRothEA confidence A; PMID 22951020]

Intercellular roles and location: extracellular, plasma membrane transmembrane, receptor, transmembrane